narasin
Danio rerio, Comparative Toxicogenomics Database, MeSH C013612

Effects on cell and tissue processes:
- narasin results in decreased embryo development, in Embryo, Nonmammalian (PMID 22560901)
